EC 3.2.2.20: DNA-3-methyladenine glycosylase I

Other names: DNA-3-methyladenine glycosidase I; DNA glycosidase I
Class: Hydrolases (EC 3.-.-.-) > Glycosylases (EC 3.2.-.-) > Hydrolyzing N-glycosyl compounds (EC 3.2.2.-)
Reaction catalysed:
- Hydrolysis of alkylated DNA, releasing 3-methyladenine

Swiss-Prot proteins (2 in 2 organisms):
- Escherichia coli (strain K12): tag (P05100)
- Haemophilus influenzae (strain ATCC 51907 / DSM 11121 / KW20 / Rd): tag (P44321)
